Pathway figure: Convergent Synthesis of Branched Metathesis Polymers with Enyne Reagents
Paper: PMC9616000
